Reaction: H2O + Triphosphate <-> Phosphate + Diphosphate (SABIO-RK)

Escherichia coli: methionine adenosyltransferase (EC 2.5.1.6), metK (P0A817). Source: The bifunctional active site of S-adenosylmethionine synthetase. Roles of the basic residues (PMID 10660564).
  H2O + Triphosphate => Phosphate + Diphosphate; concentration(Triphosphate) 3e-06 to 0.0005 M, kcat/Km(Triphosphate) 23 M^-1 s^-1, Km(Triphosphate) 0.000165 M, kcat 0.0038 s^-1
  H2O + Triphosphate => Diphosphate + Phosphate; Km(Triphosphate) 0.0019 M, kcat/Km(Triphosphate) 3000 M^-1 s^-1, kcat 5.9 s^-1, concentration(Triphosphate) 3e-06 to 0.0005 M
  H2O + Triphosphate => Diphosphate + Phosphate; kcat/Km(Triphosphate) 970 M^-1 s^-1, kcat 0.22 s^-1, concentration(Triphosphate) 3e-06 to 0.0005 M, Km(Triphosphate) 0.000226 M
  Triphosphate + H2O => Phosphate + Diphosphate; concentration(Triphosphate) 3e-06 to 0.0005 M, kcat/Km(Triphosphate) 680 M^-1 s^-1, kcat 0.014 s^-1, Km(Triphosphate) 2e-05 M
  Triphosphate + H2O => Phosphate + Diphosphate; unknown(S-Adenosyl-L-methionine) 4.5e-05 M, concentration(S-Adenosyl-L-methionine) 4e-05 to 0.0001 M, concentration(Triphosphate) 3e-06 to 0.0005 M, kcat/Km(Triphosphate) 1400 M^-1 s^-1, kcat 0.038 s^-1
  Triphosphate + H2O => Phosphate + Diphosphate; concentration(S-Adenosyl-L-methionine) 4e-05 to 0.0001 M, kcat/Km(Triphosphate) 2600 M^-1 s^-1, kcat 0.98 s^-1, concentration(Triphosphate) 3e-06 to 0.0005 M, unknown(S-Adenosyl-L-methionine) 1.8e-06 M
  Triphosphate + H2O => Phosphate + Diphosphate; concentration(Triphosphate) 3e-06 to 0.0005 M, unknown(S-Adenosyl-L-methionine) 1.3e-06 M, kcat 0.0077 s^-1, kcat/Km(Triphosphate) 250 M^-1 s^-1, concentration(S-Adenosyl-L-methionine) 4e-05 to 0.0001 M
  Triphosphate + H2O => Diphosphate + Phosphate; concentration(S-Adenosyl-L-methionine) 4e-05 to 0.0001 M, unknown(S-Adenosyl-L-methionine) 2.6e-06 M, kcat 0.25 s^-1, kcat/Km(Triphosphate) 8100 M^-1 s^-1, concentration(Triphosphate) 3e-06 to 0.0005 M
  H2O + Triphosphate => Phosphate + Diphosphate; concentration(Triphosphate) 3e-06 to 0.0005 M, concentration(S-Adenosyl-L-methionine) 4e-05 to 0.0001 M, kcat 0.045 s^-1, kcat/Km(Triphosphate) 8700 M^-1 s^-1, unknown(S-Adenosyl-L-methionine) 4.2e-06 M
Escherichia coli: methionine adenosyltransferase (EC 2.5.1.6), metK (P0A817). Source: S-Adenosylmethionine Synthetase from Escherichia coli (PMID 6251075).
  Triphosphate + H2O => Diphosphate + Phosphate; activated by K+; recombinant; pH 8.3, 25 °C; Activation constant(K+) 0.0015 M, concentration(Triphosphate) 0.0003 M, concentration(K+) 0.01 M, concentration(S-Adenosyl-L-methionine) 5e-05 M
  H2O + Triphosphate => Diphosphate + Phosphate; activated by NH4+; recombinant; pH 8.3, 25 °C; concentration(S-Adenosyl-L-methionine) 5e-05 M, concentration(Triphosphate) 0.0003 M, Activation constant(NH4+) 0.0001 M, concentration(NH4+) 0.001 M
  H2O + Triphosphate => Phosphate + Diphosphate; activated by Li+; recombinant; pH 8.3, 25 °C; concentration(S-Adenosyl-L-methionine) 5e-05 M, Activation constant(Li+) 0.0025 M, concentration(Triphosphate) 0.0003 M, concentration(Li+) 0.02 M
  H2O + Triphosphate => Diphosphate + Phosphate; activated by Cs+; recombinant; pH 8.3, 25 °C; concentration(Triphosphate) 0.0003 M, concentration(Cs+) 0.01 M, concentration(S-Adenosyl-L-methionine) 5e-05 M, Activation constant(Cs+) 0.0015 M
  Triphosphate + H2O => Phosphate + Diphosphate; activated by TI+; recombinant; pH 8.3, 25 °C; concentration(S-Adenosyl-L-methionine) 5e-05 M, Activation constant(TI+) 5e-05 M, concentration(TI+) 0.0005 M, concentration(Triphosphate) 0.0003 M
  Triphosphate + H2O => Phosphate + Diphosphate; activated by Na+; recombinant; pH 8.3, 25 °C; concentration(S-Adenosyl-L-methionine) 5e-05 M, concentration(Triphosphate) 0.0003 M, Activation constant(Na+) 0.002 M, concentration(Na+) 0.02 M
  Triphosphate + H2O => Diphosphate + Phosphate; activated by K+; recombinant; pH 8.3, 25 °C; Km(Triphosphate) 5e-05 M, Vmax 7e-05 mol s^-1 g^-1, concentration(S-Adenosyl-L-methionine) 8e-05 M, concentration(K+) 0.01 M
  H2O + Triphosphate => Phosphate + Diphosphate; activated by Li+; recombinant; pH 8.3, 25 °C; concentration(S-Adenosyl-L-methionine) 8e-05 M, Vmax 0.000105 mol s^-1 g^-1, concentration(Li+) 0.05 M, Km(Triphosphate) 0.00011 M
  H2O + Triphosphate => Phosphate + Diphosphate; activated by NH4+; recombinant; pH 8.3, 25 °C; concentration(NH4+) 0.001 M, Km(Triphosphate) 8e-05 M, Vmax 9.1e-05 mol s^-1 g^-1, concentration(S-Adenosyl-L-methionine) 8e-05 M
  H2O + Triphosphate => Diphosphate + Phosphate; activated by Cs+; concentration(Cs+) 0.01 M, concentration(S-Adenosyl-L-methionine) 8e-05 M, Vmax 6.3e-05 mol s^-1 g^-1
  Triphosphate + H2O => Diphosphate + Phosphate; activated by TI+; recombinant; pH 8.3, 25 °C; concentration(TI+) 0.001 M, Vmax 5.6e-05 mol s^-1 g^-1, concentration(S-Adenosyl-L-methionine) 8e-05 M, Km(Triphosphate) 3.5e-05 M
  H2O + Triphosphate => Phosphate + Diphosphate; activated by Na+; recombinant; pH 8.3, 25 °C; Vmax 4.9e-05 mol s^-1 g^-1, concentration(Na+) 0.05 M, concentration(S-Adenosyl-L-methionine) 8e-05 M, Km(Triphosphate) 2e-05 M
  Triphosphate + H2O => Diphosphate + Phosphate; recombinant; pH 8.3, 25 °C; Km(Triphosphate) 1e-05 M, Vmax 1.4e-05 mol s^-1 g^-1, concentration(S-Adenosyl-L-methionine) 8e-05 M
  Triphosphate + H2O => Diphosphate + Phosphate; activated by NH4+; concentration(Tripolyphosphate) 0.0004 M, concentration(NH4+) 0.0005 M, Vmax 6.3e-06 mol s^-1 g^-1
  Triphosphate + H2O => Diphosphate + Phosphate; activated by Li+; Vmax 7.7e-06 mol s^-1 g^-1, concentration(Tripolyphosphate) 0.0004 M, concentration(Li+) 0.033 M
  Triphosphate + H2O => Phosphate + Diphosphate; activated by TI+; concentration(Tripolyphosphate) 0.0004 M, Vmax 7.7e-06 mol s^-1 g^-1, concentration(TI+) 0.0005 M
  Triphosphate + H2O => Diphosphate + Phosphate; activated by Na+; concentration(Tripolyphosphate) 0.0004 M, Vmax 7.7e-06 mol s^-1 g^-1, concentration(Na+) 0.033 M
  Triphosphate + H2O => Diphosphate + Phosphate; recombinant; pH 8.3, 25 °C; concentration(S-Adenosyl-L-methionine) 6e-05 M, Km(Triphosphate) 6e-05 M
  Triphosphate + H2O => Phosphate + Diphosphate; activated by K+; concentration(Tripolyphosphate) 0.0004 M, concentration(K+) 0.023 M, Vmax 7e-06 mol s^-1 g^-1
  H2O + Triphosphate => Diphosphate + Phosphate; rate law Competitive product inhibition; recombinant; pH 8.3, 25 °C; Ki(Diphosphate) 0.0004 M, concentration(S-Adenosyl-L-methionine) 6e-05 M
Mus musculus: thiamine-triphosphatase (EC 3.6.1.28), Thtpa (Q8JZL3). Source: Structural determinants of specificity and catalytic mechanism in mammalian 25-kDa thiamine triphosphatase (PMID 23707715).
  Triphosphate + H2O => Diphosphate + Phosphate; cofactor Mg2+; rate law Michaelis-Menten; recombinant; pH 9.7, 37 °C; kcat 1.6 ± 0.1 s^-1, concentration(Triphosphate) 0 to 0.003 M, Km(Triphosphate) 0.00029 ± 2e-05 M, concentration(Mg2+) 0.005 M
  H2O + Triphosphate => Diphosphate + Phosphate; cofactor Mg2+; concentration(Mg2+) 0.005 M, kcat 2.2 ± 0.1 s^-1, Km(Triphosphate) 9.7e-05 ± 9e-06 M, concentration(Triphosphate) 0 to 0.003 M